# Copine-6 (gene CPNE6, UniProt O95741, HMDBP07624, locus 14q11.2); also called Copine VI, N-copine, Neuronal-copine

Organism: Homo sapiens
General function: Involved in calcium ion binding
Specific function: May function in membrane trafficking. Exhibits calcium- dependent phospholipid binding properties. May have a role in synaptic plasticity
Domains: C2 (PF00168), Copine (PF07002)

## Associated metabolites
Calcium; PS(16:0/16:0); PS(18:0/18:1(9Z)); PS(18:0/20:0); PS(18:0/20:4(8Z,11Z,14Z,17Z)); PS(18:0/22:5(7Z,10Z,13Z,16Z,19Z)); PS(18:0/22:6(4Z,7Z,10Z,13Z,16Z,19Z)); PS(14:0/14:0); PS(14:0/14:1(9Z)); PS(14:0/16:0); PS(14:0/16:1(9Z)); PS(14:0/18:0); PS(14:0/18:1(9Z)); PS(14:0/18:2(9Z,12Z)); PS(14:0/18:3(9Z,12Z,15Z)); PS(14:0/20:3(8Z,11Z,14Z)); PS(14:0/20:4(5Z,8Z,11Z,14Z)); PS(14:0/22:6(4Z,7Z,10Z,13Z,16Z,19Z)); PS(14:1(9Z)/14:0); PS(14:1(9Z)/14:1(9Z)); PS(14:1(9Z)/16:0); PS(14:1(9Z)/16:1(9Z)); PS(14:1(9Z)/18:0); PS(14:1(9Z)/18:1(9Z)); PS(14:1(9Z)/18:2(9Z,12Z)); PS(14:1(9Z)/18:3(9Z,12Z,15Z)); PS(14:1(9Z)/20:3(8Z,11Z,14Z)); PS(14:1(9Z)/20:4(5Z,8Z,11Z,14Z)); PS(14:1(9Z)/22:6(4Z,7Z,10Z,13Z,16Z,19Z)); PS(16:0/14:0); PS(16:0/14:1(9Z)); PS(16:0/16:1(9Z)); PS(16:0/18:0); PS(16:0/18:1(9Z)); PS(16:0/18:2(9Z,12Z)); PS(16:0/18:3(9Z,12Z,15Z)); PS(16:0/20:3(8Z,11Z,14Z)); PS(16:0/20:4(5Z,8Z,11Z,14Z)); PS(16:0/22:6(4Z,7Z,10Z,13Z,16Z,19Z)); PS(16:1(9Z)/14:0); PS(16:1(9Z)/14:1(9Z)); PS(16:1(9Z)/16:0); PS(16:1(9Z)/16:1(9Z)); PS(16:1(9Z)/18:0); PS(16:1(9Z)/18:1(9Z)); PS(16:1(9Z)/18:2(9Z,12Z)); PS(16:1(9Z)/18:3(9Z,12Z,15Z)); PS(16:1(9Z)/20:3(8Z,11Z,14Z)); PS(16:1(9Z)/20:4(5Z,8Z,11Z,14Z)); PS(16:1(9Z)/22:6(4Z,7Z,10Z,13Z,16Z,19Z)); PS(18:0/14:0); PS(18:0/14:1(9Z)); PS(18:0/16:0); PS(18:0/16:1(9Z)); PS(18:0/18:0); PS(18:0/18:2(9Z,12Z)); PS(18:0/18:3(9Z,12Z,15Z)); PS(18:0/20:3(8Z,11Z,14Z)); PS(18:0/20:4(5Z,8Z,11Z,14Z)); PS(18:1(9Z)/14:0); PS(18:1(9Z)/14:1(9Z)); PS(18:1(9Z)/16:0); PS(18:1(9Z)/16:1(9Z)); PS(18:1(9Z)/18:0); PS(18:1(9Z)/18:1(9Z)); PS(18:1(9Z)/18:2(9Z,12Z)); PS(18:1(9Z)/18:3(9Z,12Z,15Z)); PS(18:1(9Z)/20:3(8Z,11Z,14Z)); PS(18:1(9Z)/20:4(5Z,8Z,11Z,14Z)); PS(18:1(9Z)/22:6(4Z,7Z,10Z,13Z,16Z,19Z)); PS(18:2(9Z,12Z)/14:0); PS(18:2(9Z,12Z)/14:1(9Z)); PS(18:2(9Z,12Z)/16:0); PS(18:2(9Z,12Z)/16:1(9Z)); PS(18:2(9Z,12Z)/18:0); PS(18:2(9Z,12Z)/18:1(9Z)); PS(18:2(9Z,12Z)/18:2(9Z,12Z)); PS(18:2(9Z,12Z)/18:3(9Z,12Z,15Z)); PS(18:2(9Z,12Z)/20:3(8Z,11Z,14Z)); PS(18:2(9Z,12Z)/20:4(5Z,8Z,11Z,14Z)); PS(18:2(9Z,12Z)/22:6(4Z,7Z,10Z,13Z,16Z,19Z)); PS(18:3(9Z,12Z,15Z)/14:0); PS(18:3(9Z,12Z,15Z)/14:1(9Z)); PS(18:3(9Z,12Z,15Z)/16:0); PS(18:3(9Z,12Z,15Z)/16:1(9Z)); PS(18:3(9Z,12Z,15Z)/18:0); PS(18:3(9Z,12Z,15Z)/18:1(9Z)); PS(18:3(9Z,12Z,15Z)/18:2(9Z,12Z)); PS(18:3(9Z,12Z,15Z)/18:3(9Z,12Z,15Z)); PS(18:3(9Z,12Z,15Z)/20:3(8Z,11Z,14Z)); PS(18:3(9Z,12Z,15Z)/20:4(5Z,8Z,11Z,14Z)); PS(18:3(9Z,12Z,15Z)/22:6(4Z,7Z,10Z,13Z,16Z,19Z)); PS(20:3(8Z,11Z,14Z)/14:0); PS(20:3(8Z,11Z,14Z)/14:1(9Z)); PS(20:3(8Z,11Z,14Z)/16:0); PS(20:3(8Z,11Z,14Z)/16:1(9Z)); PS(20:3(8Z,11Z,14Z)/18:0); PS(20:3(8Z,11Z,14Z)/18:1(9Z)); PS(20:3(8Z,11Z,14Z)/18:2(9Z,12Z)); PS(20:3(8Z,11Z,14Z)/18:3(9Z,12Z,15Z)); PS(20:3(8Z,11Z,14Z)/20:3(8Z,11Z,14Z)); PS(20:3(8Z,11Z,14Z)/20:4(5Z,8Z,11Z,14Z)); PS(20:3(8Z,11Z,14Z)/22:6(4Z,7Z,10Z,13Z,16Z,19Z)); PS(20:4(5Z,8Z,11Z,14Z)/14:0); PS(20:4(5Z,8Z,11Z,14Z)/14:1(9Z)); PS(20:4(5Z,8Z,11Z,14Z)/16:0); PS(20:4(5Z,8Z,11Z,14Z)/16:1(9Z)); PS(20:4(5Z,8Z,11Z,14Z)/18:0); PS(20:4(5Z,8Z,11Z,14Z)/18:1(9Z)); PS(20:4(5Z,8Z,11Z,14Z)/18:2(9Z,12Z)); PS(20:4(5Z,8Z,11Z,14Z)/18:3(9Z,12Z,15Z)); PS(20:4(5Z,8Z,11Z,14Z)/20:3(8Z,11Z,14Z)); PS(20:4(5Z,8Z,11Z,14Z)/20:4(5Z,8Z,11Z,14Z)); PS(20:4(5Z,8Z,11Z,14Z)/22:6(4Z,7Z,10Z,13Z,16Z,19Z)); PS(22:6(4Z,7Z,10Z,13Z,16Z,19Z)/14:0); PS(22:6(4Z,7Z,10Z,13Z,16Z,19Z)/14:1(9Z)); PS(22:6(4Z,7Z,10Z,13Z,16Z,19Z)/16:0); PS(22:6(4Z,7Z,10Z,13Z,16Z,19Z)/16:1(9Z)); PS(22:6(4Z,7Z,10Z,13Z,16Z,19Z)/18:0); PS(22:6(4Z,7Z,10Z,13Z,16Z,19Z)/18:1(9Z)); PS(22:6(4Z,7Z,10Z,13Z,16Z,19Z)/18:2(9Z,12Z)); PS(22:6(4Z,7Z,10Z,13Z,16Z,19Z)/18:3(9Z,12Z,15Z)); PS(22:6(4Z,7Z,10Z,13Z,16Z,19Z)/20:3(8Z,11Z,14Z)); PS(22:6(4Z,7Z,10Z,13Z,16Z,19Z)/20:4(5Z,8Z,11Z,14Z)); PS(22:6(4Z,7Z,10Z,13Z,16Z,19Z)/22:6(4Z,7Z,10Z,13Z,16Z,19Z))

## References
PMID 14702039, PMID 15489334, PMID 9645480